Text mining of the figure suggests these Homo sapiens genes: AURKA, NEK2, BUB1, CCNB1, CKAP5, CENPE, CENPF, NDC80, LMNA
Text mining of the figure suggests these Mus musculus genes: Aurka, Nek2, Bub1, Ccnb1, Ckap5, Cenpe, Cenpf, Ndc80, Lmna

Caption: Pathway analysis illustrating differential gene expression and association between gene nodes. The gene nodes display gene depletion (q ≤ 0.05) and include the following candidate genes: BUB1, CCNB1, CENPE and CENPF. The arrows with blunt ends denote negative regulation and sets with overlapping content are connected by a line of long dashes. The arrows represent positive regulation
Paper: Deregulation of the spindle assembly checkpoint is associated with paclitaxel resistance in ovarian cancer. Taryne Chong, et al. J Ovarian Res. 2018;11:27. PMC5885411, F3
Pathway figure: Pathway analysis illustrating differential gene expression and association between gene nodes
